AA metabolic pathway mediated by CYP epoxygenases to form all regioisomers of cis-EETs
Enzymatic and Free Radical Formation of Cis- and Trans- Epoxyeicosatrienoic Acids In Vitro and In Vivo. Theresa Aliwarga, et al. Free Radic Biol Med. ;112:131-140. PMC5623104, F2
